MNXR171341: Xaa-Arg dipeptidase

Reaction: 4-aminobutanoate (MNXM192) + L-arginine (MNXM739527) = N(2)-(4-aminobutanoyl)-L-arginine (MNXM746997) + H2O (WATER)
Mass and charge balanced.
Compounds:
- 4-aminobutanoate (MNXM192; chebi:59888), C4H9NO2, charge 0, SMILES [NH3+]CCCC(=O)[O-]
- L-arginine (MNXM739527; chebi:32682), C6H15N4O2, charge 1, SMILES NC(=[NH2+])NCCC[C@H]([NH3+])C(=O)[O-]
- N(2)-(4-aminobutanoyl)-L-arginine (MNXM746997; chebi:143158), C10H22N5O3, charge 1, SMILES NC(=[NH2+])NCCC[C@H](NC(=O)CCC[NH3+])C(=O)[O-]
- H2O (WATER; mnx:WATER), H2O, charge 0, SMILES [H]O[H]
EC numbers: 3.4.13.4 (Xaa-Arg dipeptidase)

The same reaction in each source database:
- Rhea 59628: N(2)-(4-aminobutanoyl)-L-arginine + H2O = 4-aminobutanoate + L-arginine
